Reaction: ATP + XA21K intracellular domain <-> ADP + phosphorylated XA21K intracellular domain (SABIO-RK)

Oryza sativa: non-specific serine/threonine protein kinase (EC 2.7.11.1).
  ATP + XA21K intracellular domain => phosphorylated XA21K intracellular domain + ADP; rate law Michaelis-Menten; recombinant; pH 7.4, 22 °C; concentration(Mn2+) 0.01 M, concentration(unknown compound) 0.067 mg/ml, concentration(Mg2+) 0.01 M, Km(ATP) 3e-07 M, concentration(ATP) 1e-07 to 5e-05 M, Vmax 0.0084 M